# CACNA1I
Organism: Homo sapiens
Protein name: Voltage-dependent T-type calcium channel subunit alpha-1I

Ligands in cell-cell communication lists:
Anandamide: listed by MetaLinksDB; metabolite inhibition